Vi polysaccharide transport system permease protein
KEGG ortholog K22921
Symbol: vexB

Pathways
  ABC transporters (map02010)

Modules
  Salmonella enterica pathogenicity signature, Vi antigen (M00857)

Functional classification
  KEGG Orthology (KO) > Brite Hierarchies > Protein families: signaling and cellular processes > Transporters
  Transporters > ABC transporters, prokaryotic type > ABC-2 type and other transporters > Vi polysaccharide transporter

Cross-references
  COG: COG1682
  TC: 3.A.1.101.2

References
  Hashimoto Y et al. Complete nucleotide sequence and molecular characterization of ViaB region encoding Vi antigen in Salmonella typhi. J Bacteriol 175:4456-65 (1993) PMID:8331073
  Wetter M et al. Molecular characterization of the viaB locus encoding the biosynthetic machinery for Vi capsule formation in Salmonella Typhi. PLoS One 7:e45609 (2012) doi:10.1371/journal.pone.0045609
